Reaction: UDP (MNXM1102128) + isovitexin 7-O-xylosyl 2''-O-arabinoside (MNXM168041) + H(+) (MNXM1) = UDP-beta-L-arabinopyranose (MNXM1108369) + isovitexin-7-O-xyloside (MNXM732029)
Mass and charge balanced.

The same reaction in each source database:
- MetaCyc: isovitexin-7-O-xyloside + UDP-L-arabinose => isovitexin 7-O-xylosyl 2''-O-arabinoside + UDP + H+
- ModelSEED: isovitexin-7-O-xyloside + UDP-L-ARABINOSE = UDP + isovitexin 7-O-xylosyl 2''-O-arabinoside

Names: isovitexin 7-O-xyloside 2''-o-arabinosyltransferase
EC numbers: 2.4.1
Source identifiers: MetaCyc RXN-16839, ModelSEED rxn45426
MetaNetX MNXR143973
